One subsystem of iSDY_1059, a genome-scale metabolic model of Shigella dysenteriae Sd197: 10 reactions and 12 genes.

reaction | equation | compartment | EC | gene rule | PMID
Alanine racemase | L-Alanine <-> D-Alanine | cytosol | 5.1.1.1 | alr [SDY_4521] | -
D-Amino acid dehydrogenase | D-Alanine + FAD + H2O -> FADH2 + Ammonium + Pyruvate | cytosol | 1.4.99.1 | dadA [SDY_1226] | -
L-alanine transaminase | 2-Oxoglutarate + L-Alanine <-> L-Glutamate + Pyruvate | cytosol | 2.6.1.2 | SDY_2486 or SDY_2577 | -
Aspartate transaminase | 2-Oxoglutarate + L-Aspartate <-> L-Glutamate + Oxaloacetate | cytosol | 2.6.1.1 | aspC [SDY_2329] | -
L-asparaginase | L-Asparagine + H2O -> L-Aspartate + Ammonium | periplasm | 3.5.1.38, 3.5.5.4, 3.5.1.1 | ansB [SDY_3115] | -
Valine-pyruvate aminotransferase | 3-Methyl-2-oxobutanoate + L-Alanine -> Pyruvate + L-Valine | cytosol | 2.6.1.66 | avtA [SDY_3707] | -
Asparagine synthase (glutamine-hydrolysing) | L-Aspartate + ATP + L-Glutamine + H2O -> AMP + L-Asparagine + L-Glutamate + H+ + Diphosphate | cytosol | 6.3.5.4 | asnB [SDY_0608] | -
L-asparaginase | L-Asparagine + H2O -> L-Aspartate + Ammonium | cytosol | 3.5.1.38, 3.5.5.4, 3.5.1.1 | ansA [SDY_1506] or ybiK [SDY_0759] | -
Asparagine synthetase | L-Aspartate + ATP + Ammonium -> AMP + L-Asparagine + H+ + Diphosphate | cytosol | 6.3.1.1, 6.3.5.4 | asnA [SDY_4004] | -
L-aspartase | L-Aspartate -> Fumarate + Ammonium | cytosol | 4.3.1.1 | aspA [SDY_4444] | -

Subsystem: Alanine and Aspartate Metabolism